Sulfur carrier protein ThiS adenylyltransferase (thiF, b3992, UniProt P30138)

Organism: Escherichia coli K-12 MG1655
EC: 2.7.7.73
General function: Involved in nucleotide binding
Specific function: Catalyzes the adenylation by ATP of the carboxyl group of the C-terminal glycine of sulfur carrier protein ThiS

Reactions:
C15810 + Adenosine triphosphate <=> C15813 + Pyrophosphate
C15814 <=> C15815
Adenosine triphosphate + Dehydroglycine + 1-Deoxy-D-xylulose 5-phosphate + Hydrogen ion + IscS with bound sulfur + NADPH => 4-Methyl-5-(2-phosphoethyl)-thiazole + Adenosine monophosphate + Carbon dioxide + 2 Water + IscS sulfur acceptor protein + NADP + Pyrophosphate
Adenosine triphosphate + [ThiS] => Pyrophosphate + adenylyl-[ThiS]

Metabolites:
1-Deoxy-D-xylulose 5-phosphate; 4-Methyl-5-(2-phosphoethyl)-thiazole; Adenosine monophosphate; Adenosine triphosphate; Carbon dioxide; Dehydroglycine; Hydrogen ion; NADP; NADPH; Pyrophosphate; Water

Gene Ontology:
Function: binding; catalytic activity
Process: metabolic process

References:
PMID 8265357, PMID 9278503, PMID 15896804, PMID 16738553, PMID 10082377, PMID 16388576, PMID 9632726, PMID 8432721, PMID 11438688